A biosynthetic gene cluster
Organism: Clostridium puniceum (NCBI taxon 29367)
Biosynthetic class: PKS, Type II aromatic (cyclases CLPUN_17410, CLPUN_17420)
Locus: LZZM01000113.1, positions 30236-49680. Evidence linking the locus to the compound: Knock-out studies [doi:10.1126/science.aac9990]
Annotation: completeness complete, quality questionable.

References: doi:10.1126/science.aac9990, doi:10.1002/anie.201402632

This cluster makes Clostrubin A, Clostrubin B (MIBiG BGC0003258).

Compounds
Clostrubin A: C25H18O6, 414.1103 Da; SMILES CC1=CC(O)=C2C(C3=C(O)C=C(C)C4=C3C(C2=C1)=C(O)C5=C4C=CC(C(C)=O)=C5O)=O; structure evidence: NMR [doi:10.1002/anie.201402632]; Other (Knock-out studies) [doi:10.1126/science.aac9990]; database ids npatlas:NPA005735
Clostrubin B: C31H28O11, 576.1632 Da; SMILES CC1=C(C(C(O)C(O)C(O)COC)=O)C(O)=C2C(C3=C(O)C=C(C)C4=C3C(C2=C1)=C(O)C5=C4C=CC(C(C)=O)=C5O)=O; structure evidence: NMR [doi:10.1126/science.aac9990]; Other (knock-out genes) [doi:10.1126/science.aac9990]; database ids npatlas:NPA017523